Pathway figure: Calcineurin-NFAT pathway and its regulation by Ca2+signaling in myocytes
Paper: Regulation of gene expression by NFAT transcription factors in hibernating ground squirrels is dependent on the cellular environment. Yichi Zhang, et al. Cell Stress Chaperones. 2016 Sep;21(5):883-894. PMC5003805, Fig. 1
Automatic matches of the figure's words to Homo sapiens gene names (unchecked): NFATC2, PPP3CA, NFATC3, PPP3R2, PPP3R1, NFAT5, NFATC4, PPP3CC, PPP3CB, NFATC1

Caption: Schematic diagram of the calcineurin-NFAT pathway and its regulation by Ca2+signaling in myocytes. Ca2+ uptake by myocytes activates calmodulin and calpain1, which activate calcineurin as a result. Activated calcineurin removes the phosphate group on NFAT transcription factors, allowing for nuclear translocation, where it can regulate the expression of genes essential for muscle growth. When intracellular Ca2+ levels decrease and calcineurin becomes inactive, and NFAT is phosphorylated and exported by several different kinases including GSK3β, PKA, and Dyrk1a. Abbreviations: NFAT nuclear factor of activated T cells (NFAT)
